CNGA1: pathway-derived functional interactions
Reactome functional interaction network. Organism: Homo sapiens.

CNGA1 is acted on by [activation] GNAT1, PDE6A, PDE6B, PDE6G.
CNGA1 is functionally linked, without direction, to [same complex, same reaction] CALM3.
CNGA1 is functionally linked, without direction, to [same complex] CNGB1.